Organism: Cutibacterium acnes KPA171202
EC: 4.1.2.4
Specific function: Catalyzes a reversible aldol reaction between acetaldehyde and D-glyceraldehyde 3-phosphate to generate 2-deoxy-D-ribose 5-phosphate.
Domains: DeoC (PF01791)

Pathways:
2-deoxy-D-ribose 1-phosphate degradation; pentose phosphate pathway

Associated metabolites:
2-Deoxy-D-ribose

Gene Ontology:
Biological process: carbohydrate catabolic process; deoxyribonucleotide catabolic process; deoxyribose phosphate catabolic process
Cellular component: cytoplasm
Molecular function: deoxyribose-phosphate aldolase activity

References:
PMID 15286373

Protein: Deoxyribose-phosphate aldolase 1 (gene DEOC1, UniProt Q6A8F1, HMDBP12265); also called DERA 1, 2-deoxy-D-ribose 5-phosphate aldolase 1, Phosphodeoxyriboaldolase 1, Deoxyriboaldolase 1